# PLEKHM3
Organism: Homo sapiens
Identifier: Q6ZWE6
Protein name: Pleckstrin homology domain-containing family M member 3

Regulation collected from pathway and interaction resources:
- AR (Androgen receptor) regulates transcription of PLEKHM3 [HTRIdb; PMID 20610535]
- FOXP3 (Forkhead box protein P3) regulates transcription of PLEKHM3 [HTRIdb; PMID 20554955]

Intercellular roles and location: intracellular, plasma membrane